Drug: Sermorelin acetate (USAN)
KEGG drug D02117
Also called: Sermorelin acetate hydrate; Geref (TN)

[Properties]
* Formula: C149H246N44O42S. (C2H4O2)x. xH2O

[Efficacy]
* Diagnostic (pituitary function determination), Growth hormone releasing hormone receptor agonist

[Targets]
* GHRHR

[Pathways of the targets]
* Neuroactive ligand-receptor interaction (hsa04080)

[Classification]
* Anatomical Therapeutic Chemical (ATC) classification > H SYSTEMIC HORMONAL PREPARATIONS, EXCL. SEX HORMONES AND INSULINS > H01 PITUITARY AND HYPOTHALAMIC HORMONES AND ANALOGUES > H01A ANTERIOR PITUITARY LOBE HORMONES AND ANALOGUES > H01AC Somatropin and somatropin agonists > H01AC04 Sermorelin
* Anatomical Therapeutic Chemical (ATC) classification > V VARIOUS > V04 DIAGNOSTIC AGENTS > V04C OTHER DIAGNOSTIC AGENTS > V04CD Tests for pituitary function > V04CD03 Sermorelin
* Target-based classification of drugs > G Protein-coupled receptors > Secretin receptor family > Growth hormone-releasing hormone > GHRHR

[Comment]
* Growth hormone releasing hormone (GH-RH) analog
* ATC code: H01AC04 V04CD03
* Chemical structure group: DG00494

[Cross-references]
* CAS: 114466-38-5
* PubChem: 7849178
